Organism: Pseudomonas putida (strain W619)

Sub-pathway: pyridoxine 5'-phosphate from D-erythrose 4-phosphate
Step 2 of 5: Erythronate-4-phosphate dehydrogenase, gene pdxB (PputW619_1634), UniProt B1J5D7, EC 1.1.1.290
  4-phospho-D-erythronate + NAD(+) = (R)-3-hydroxy-2-oxo-4-phosphooxybutanoate + NADH + H(+) [RHEA:18829]
  Location: Cytoplasm
  Function: Catalyzes the oxidation of erythronate-4-phosphate to 3-hydroxy-2-oxo-4-phosphonooxybutanoate.
  Evidence for the pathway: by sequence model
Step 5 of 5: Pyridoxine 5'-phosphate synthase, gene pdxJ (PputW619_1076), UniProt B1J4E3, EC 2.6.99.2
  3-amino-2-oxopropyl phosphate + 1-deoxy-D-xylulose 5-phosphate = pyridoxine 5'-phosphate + phosphate + 2 H2O + H(+) [RHEA:15265]
  Location: Cytoplasm
  Evidence for the pathway: by sequence model

Pathway: pyridoxine 5'-phosphate biosynthesis (cofactor biosynthesis) in Pseudomonas putida (strain W619).
